MNXR114873: GTP:molybdenum cofactor guanylyltransferase

Reaction: GTP + Mo-molybdopterin + H(+) = Mo-molybdopterin guanine dinucleotide + diphosphate
Mass and charge balanced.
EC numbers: 2.7.7.77 (molybdenum cofactor guanylyltransferase)

The same reaction in each source database:
- KEGG R11581 (GTP:molybdenum cofactor guanylyltransferase): Molybdoenzyme molybdenum cofactor + GTP <=> Guanylyl molybdenum cofactor + Diphosphate
- MetaCyc RXN0-262: MoO2-molybdopterin cofactor + GTP + H+ => guanylyl molybdenum cofactor + diphosphate
- Rhea 34243: Mo-molybdopterin + GTP + H(+) = Mo-molybdopterin guanine dinucleotide + diphosphate
- SABIO-RK 15315: GTP + Mo-Molybdopterin = Diphosphate + Mo-molybdopterin guanine dinucleotide
- ModelSEED rxn26021 (MobA; GTP:molybdenum cofactor guanylyltransferase; MoCo guanylyltransferase; RXN0-262.c; molybdenum cofactor guanylyltransferase): GTP + Molybdoenzyme molybdenum cofactor = PPi + MGD
